MNXR102016: Norepinephrine Sulfotransferase

Reaction: adenosine 3',5'-bisphosphate (MNXM1103458) + (R)-noradrenaline 4'-O-sulfate (MNXM12967) + H(+) (MNXM1) = 3'-phosphoadenylyl sulfate (MNXM1104555) + (R)-noradrenaline (MNXM31869)
Mass and charge balanced.
Compounds:
- adenosine 3',5'-bisphosphate (MNXM1103458; chebi:58343), C10H11N5O10P2, charge -4, SMILES NC1=NC=NC2=C1N=CN2[C@@H]1O[C@H](COP(=O)([O-])[O-])[C@@H](OP(=O)([O-])[O-])[C@H]1O
- (R)-noradrenaline 4'-O-sulfate (MNXM12967; chebi:233044), C8H11NO6S, charge 0, SMILES [NH3+]C[C@H](O)C1=CC(O)=C(OS(=O)(=O)[O-])C=C1
- H(+) (MNXM1; mnx:PROTON), H, charge 1, SMILES [H+]
- 3'-phosphoadenylyl sulfate (MNXM1104555; chebi:58339), C10H11N5O13P2S, charge -4, SMILES NC1=NC=NC2=C1N=CN2[C@@H]1O[C@H](COP(=O)([O-])OS(=O)(=O)[O-])[C@@H](OP(=O)([O-])[O-])[C@H]1O
- (R)-noradrenaline (MNXM31869; chebi:72587), C8H12NO3, charge 1, SMILES [NH3+]C[C@H](O)C1=CC=C(O)C(O)=C1

The same reaction in each source database:
- BiGG NRPPHRSULT (Norepinephrine Sulfotransferase): H+ + Adenosine 3',5'-bisphosphate + Sulfate derivative of norepinephrine = 3'-Phosphoadenylyl sulfate + Norepinephrine
- Rhea 83351: (R)-noradrenaline + 3'-phosphoadenylyl sulfate = (R)-noradrenaline 4'-O-sulfate + adenosine 3',5'-bisphosphate + H(+)
- VMH NRPPHRSULT: Phosphoadenosine phosphosulfate + Norepinephrine => h + adenosine 3,5-bismonophosphate(4-) + Sulfate derivative of norepinephrine
